Fungicides, Industrial
Homo sapiens, Comparative Toxicogenomics Database, MeSH D005659

Fungicides, Industrial results in increased activity of protein:
- CASP3, CASP7 (PMID 24719846)

Effects on cell and tissue processes:
- Fungicides, Industrial results in decreased cognition (PMID 27453326)
